Compound: N-Acetyl amino acid
KEGG compound C02847

Properties:
- Formula: C4H6NO3R

Cross-references:
- PubChem: 5786
